2-heptanone
Homo sapiens, Comparative Toxicogenomics Database, MeSH C011917

2-heptanone results in decreased activity of protein:
- GSTP1 (PMID 18409811)

Interactions in context:
- GNA15 protein results in increased susceptibility to 2-heptanone (PMID 15598656)
- [GNA15 protein results in increased susceptibility to 2-heptanone] which results in decreased activity of OR5G26 protein (PMID 15598656)
- GNAL protein results in increased susceptibility to 2-heptanone (PMID 15598656)
- [GNAL protein results in increased susceptibility to 2-heptanone] which results in increased activity of OR5G26 protein (PMID 15598656)
